Festuclavine (cpd31089) in ModelSEED biochemistry

formula C16H21N2, charge 1, mass 240.1626; SMILES C[C@@H]1C[C@@H]2c3cccc4[nH]cc(c34)C[C@H]2[NH+](C)C1; InChIKey VLMZMRDOMOGGFA-WDBKCZKBSA-O

Synonyms: (2R,4R,7R)-4,6-dimethyl-6,11-diazatetracyclo[7.6.1.02,7.012,16]hexadeca-1(16),9,12,14-tetraen-6-ium; (8beta)-6,8-dimethylergolin-6-ium; 6,8-beta-Dimethylergoline; festuclavinium(1+)

KEGG C20408; MetaCyc CPD-14464; ChEBI 65045

Formed in:
- NADH + H+ + 6,8-Dimethyl-6,7-didehydroergoline => NAD + Festuclavine (rxn40052, EC 1.5.1.44)
Consumed in:
- Festuclavine => (2R,3S,4S,7R)-3-hydroxy-4,6-dimethyl-6,11-diazatetracyclo[7.6.1.02,7.012,16]hexadeca-1(16),9,12,14-tetraen-6-ium (rxn43074)